Relations of Homo sapiens GAS2 in Comparative Toxicogenomics Database, through Pathway Commons
Gene-to-gene relations here were derived automatically, often by joining two papers through a shared chemical. They need not mean that one gene acts on the other.

GAS2 has its expression controlled by NOG [PMID 27188386].
GAS2 has its state changed by ABCC1 [PMID 12018890, 23052202, 26598702]; AQP9 [PMID 15336539, 16968895, 19100828, 23563754, 25953102, 26598702]; CSF3 [PMID 22940758, 26598702]; SLC2A1 [PMID 17064664, 26598702].
GAS2 is affected by 17beta-estradiol [PMID 20106945]; 2,3,7,8-tetrachlorodibenzodioxine [PMID 20106945, 21215274, 21632981, 21724226, 32109520]; 3',5'-cyclic UMP; Arsenic Trioxide [PMID 26598702]; CGP 52608 [PMID 28238834]; aflatoxin B1 [PMID 19770486, 20106945, 22100608, 27153756]; all-trans-retinoic acid [PMID 21934132, 23724009]; arsenite(3-) [PMID 23974009]; benzo[a]pyrene [PMID 27901495, 32234424]; bisphenol A [PMID 25181051, 31601247, 31715268]; butanal [PMID 26079696]; caffeine [PMID 35688186]; carbamazepine [PMID 25979313]; copper(II) sulfate [PMID 19549813]; cyclophosphamide [PMID 17475930]; cyclosporin A [PMID 19770486, 20106945, 25562108]; dicrotophos [PMID 28302478]; dorsomorphin [PMID 27188386]; emodin [PMID 16045814]; ethyl methanesulfonate [PMID 23649840]; formaldehyde [PMID 23649840]; fulvestrant [PMID 31601247]; malathion [PMID 37047231]; methyl methanesulfonate [PMID 23649840]; methylmercury chloride [PMID 28001369].
GAS2 is affected by nickel atom [PMID 24768652, 25583101]; paracetamol [PMID 21420995, 29067470]; perfluorononanoic acid [PMID 32588087]; perfluorooctanoic acid [PMID 26879310]; quercetin [PMID 21632981]; sunitinib [PMID 31533062]; trichostatin A [PMID 24935251]; tris(2-butoxyethyl) phosphate [PMID 29024780]; urethane [PMID 28818685]; valproic acid [PMID 15799026, 19101580, 21427059, 23179753, 24383497, 25979313 and 4 more].
GAS2 is in a complex with RORA.